Atropine
Macaca fascicularis, Comparative Toxicogenomics Database, MeSH D001285

Interactions in context:
- [asoxime chloride analog co-treated with Atropine co-treated with pro-diazepam analog] inhibits the reaction [S-(N,N-diethylaminoethyl) isobutyl methylphosphothiolate results in decreased activity of ACHE protein] (PMID 30218682)
- [asoxime chloride analog co-treated with Atropine co-treated with pro-diazepam analog] inhibits the reaction [S-(N,N-diethylaminoethyl) isobutyl methylphosphothiolate results in decreased activity of BCHE protein] (PMID 30218682)

Effects on cell and tissue processes:
- Atropine affects regulation of blood pressure, in Cardiovascular System (PMID 38692910)
- Atropine affects regulation of heart rate, in Cardiovascular System (PMID 38692910)
- Atropine affects temperature homeostasis, in Body Regions (PMID 38692910)
